Lama1 (MGI:MGI:99892)
GO-CAM causal activity model. Organism: Mus musculus.

Annotated activities:
- Lama1 has extracellular matrix structural constituent [PMID 11984530]
- Lama1 has glycosphingolipid binding [PMID 19118221]
- Lama1 acts causally upstream of or within epithelial tube branching involved in lung morphogenesis [PMID 11798066]
- Lama1 acts causally upstream of or within retinal blood vessel morphogenesis [PMID 21052544]
- Lama1 acts causally upstream of or within retina development in camera-type eye (results in development of retina) [PMID 21052544]
- Lama1 acts causally upstream of or within establishment of epithelial cell apical/basal polarity (occurs in epithelial cell; occurs in epiblast) [PMID 15668394]
- Lama1 acts causally upstream of or within branching involved in salivary gland morphogenesis [PMID 11798066]
- Lama1 acts causally upstream of or within tissue development (results in development of Reichert's membrane) [PMID 15102706]
- Lama1 acts causally upstream of or within neuron projection development [PMID 19118221]
- Lama1 acts causally upstream of or within cell surface receptor signaling pathway [PMID 11827968]
- Lama1 acts causally upstream of or within morphogenesis of an epithelial sheet [PMID 11798066]
- Lama1 has protein binding; input Nid1 [PMID 8995276]
- Lama1 has protein binding; input Dag1 [PMID 11798066]
- Lama1 has protein binding; input Saa1 [PMID 8995276]
- Lama1 has protein binding; input Tinagl1 [PMID 19587330]
- Lama1 has protein binding; input Saa2 [PMID 8995276]
Other statements:
- Lama1 (located in basement membrane (part of Reichert's membrane)) [PMID 15895400]
- Lama1 (located in basement membrane (part of capillary)) [PMID 15895400]
- Lama1 (located in basement membrane (part of decidua)) [PMID 15895400]
- Lama1 (located in basement membrane (part of embryo ectoderm)) [PMID 15895400]
- Lama1 (located in basement membrane (part of embryo endoderm)) [PMID 15895400]
- Lama1 (located in basement membrane (part of embryo)) [PMID 21146513]
- Lama1 (located in basement membrane (part of epithelial cell; part of medullary renal tubule)) [PMID 9299121]
- Lama1 (located in basement membrane (part of epithelial cell; part of ureter)) [PMID 9299121]
- Lama1 (located in basement membrane (part of extraembryonic ectoderm)) [PMID 15895400]
- Lama1 (located in basement membrane (part of extraembryonic endoderm)) [PMID 15895400]
- Lama1 (located in basement membrane (part of head of caudate nucleus)) [PMID 18757743]
- Lama1 (located in basement membrane (part of medullary renal tubule; part of endothelial cell)) [PMID 9299121]
- Lama1 (located in basement membrane (part of primary sex cord)) [PMID 15923608]
- Lama1 (located in basement membrane (part of ureter)) [PMID 19651211]
- Lama1 (located in basement membrane (part of ureter; part of endothelial cell)) [PMID 9299121]
- Lama1 (located in basement membrane (part of urinary system)) [PMID 11511678]
- Lama1 (located in basement membrane) [PMID 10639489]
- Lama1 (located in cell-cell junction (part of skeletal muscle tissue)) [PMID 21131290]
- Lama1 (located in cell-cell junction (part of tibialis anterior)) [PMID 19319192]
- Lama1 (located in cell-cell junction) [PMID 20123909]
- Lama1 (located in extracellular matrix (part of mammary gland epithelium)) [PMID 7589890]
- Lama1 (located in extracellular matrix (part of somite 08 dermomyotome)) [PMID 16554364]
- Lama1 (located in extracellular matrix (part of somite 09 dermomyotome)) [PMID 16554364]
- Lama1 (located in extracellular matrix (part of somite 10 dermomyotome)) [PMID 16554364]
- Lama1 (located in extracellular matrix (part of somite 11 dermomyotome)) [PMID 16554364]
- Lama1 (located in extracellular matrix (part of somite 12 dermomyotome)) [PMID 16554364]
- Lama1 (located in extracellular matrix) [PMID 15065125]
- Lama1 (part of laminin trimer) [PMID 8034675]
- Lama1 (part of laminin-111 trimer) [PMID 9264260]